MNXR133652: carbonyl reductase (NADPH)

Reaction: ethyl (3S)-4-chloro-3-hydroxybutanoate (MNXM165383) + NADP(+) (MNXM5) = ethyl 4-chloroacetoacetate (MNXM167721) + H(+) (MNXM1) + NADPH (MNXM738702)
Mass and charge balanced.
EC numbers: 1.1.1.184 (carbonyl reductase (NADPH))

The same reaction in each source database:
- SABIO-RK 8048: H+ + NADPH + Ethyl 4-chloro-3-oxobutanoate = NADP+ + (S)-Ethyl 4-chloro-3-hydroxybutanoate
